Target: UBR5
Organism: Homo sapiens
Identifier: O95071
Protein name: E3 ubiquitin-protein ligase UBR5

Regulation collected from pathway and interaction resources:
- UBE2D2 (Ubiquitin-conjugating enzyme E2 D2) activates UBR5 [BioGRID, HINT, SIGNOR; PMID 35980206, 37855385, 11714696, 19287380, 21127351, 23027739, 26949039, 29643511, 33208877]
- RPS6KA1 (Ribosomal protein S6 kinase alpha-1) acts on UBR5 [PhosphoSite; PMID 21924388, 28559278]
- UBE2D3 (Ubiquitin-conjugating enzyme E2 D3) activates UBR5 [HINT, SIGNOR; PMID 11714696, 32029551]
- ATM (Serine-protein kinase ATM) acts on UBR5 [PhosphoSite, SPIKE, iPTMnet; PMID 17525332]
- BIRC6+RPS27A complex activates UBR5 [SIGNOR; PMID 34199813]
- BIRC6+UBA52 complex activates UBR5 [SIGNOR; PMID 34199813]
- BIRC6+UBB complex activates UBR5 [SIGNOR; PMID 34199813]
- BIRC6+UBC complex activates UBR5 [SIGNOR; PMID 34199813]
- MAPK1 (Mitogen-activated protein kinase 1) activates UBR5 [HPRD, PhosphoPoint, Wang; PMID 12594221]
- RPS27A+UBE2A complex activates UBR5 [SIGNOR; PMID 34199813]
- RPS27A+UBE2B complex activates UBR5 [SIGNOR; PMID 34199813]
- RPS27A+UBE2C complex activates UBR5 [SIGNOR; PMID 34199813]
- RPS27A+UBE2D1 complex activates UBR5 [SIGNOR; PMID 34199813]
- RPS27A+UBE2D2 complex activates UBR5 [SIGNOR; PMID 34199813]
- RPS27A+UBE2D3 complex activates UBR5 [SIGNOR; PMID 34199813]
- RPS27A+UBE2D4 complex activates UBR5 [SIGNOR; PMID 34199813]
- RPS27A+UBE2E1 complex activates UBR5 [SIGNOR; PMID 34199813]
- RPS27A+UBE2E2 complex activates UBR5 [SIGNOR; PMID 34199813]
- RPS27A+UBE2E3 complex activates UBR5 [SIGNOR; PMID 34199813]
- RPS27A+UBE2G1 complex activates UBR5 [SIGNOR; PMID 34199813]
- RPS27A+UBE2G2 complex activates UBR5 [SIGNOR; PMID 34199813]
- RPS27A+UBE2H complex activates UBR5 [SIGNOR; PMID 34199813]
- RPS27A+UBE2I complex activates UBR5 [SIGNOR; PMID 34199813]
- RPS27A+UBE2J1 complex activates UBR5 [SIGNOR; PMID 34199813]
- RPS27A+UBE2J2 complex activates UBR5 [SIGNOR; PMID 34199813]
- RPS27A+UBE2K complex activates UBR5 [SIGNOR; PMID 34199813]
- RPS27A+UBE2L3 complex activates UBR5 [SIGNOR; PMID 34199813]
- RPS27A+UBE2L5 complex activates UBR5 [SIGNOR; PMID 34199813]
- RPS27A+UBE2L6 complex activates UBR5 [SIGNOR; PMID 34199813]
- RPS27A+UBE2M complex activates UBR5 [SIGNOR; PMID 34199813]
- RPS27A+UBE2N complex activates UBR5 [SIGNOR; PMID 34199813]
- RPS27A+UBE2NL complex activates UBR5 [SIGNOR; PMID 34199813]
- RPS27A+UBE2Q1 complex activates UBR5 [SIGNOR; PMID 34199813]
- RPS27A+UBE2Q2 complex activates UBR5 [SIGNOR; PMID 34199813]
- RPS27A+UBE2R2 complex activates UBR5 [SIGNOR; PMID 34199813]
- RPS27A+UBE2S complex activates UBR5 [SIGNOR; PMID 34199813]
- RPS27A+UBE2T complex activates UBR5 [SIGNOR; PMID 34199813]
- RPS27A+UBE2U complex activates UBR5 [SIGNOR; PMID 34199813]
- RPS27A+UBE2V1 complex activates UBR5 [SIGNOR; PMID 34199813]
- RPS27A+UBE2V2 complex activates UBR5 [SIGNOR; PMID 34199813]
- RPS27A+UBE2W complex activates UBR5 [SIGNOR; PMID 34199813]
- RPS27A+UBE2Z complex activates UBR5 [SIGNOR; PMID 34199813]
- TCEA1 (Transcription elongation factor A protein 1) activates UBR5 [SIGNOR; PMID 21127351]
- UBA52+UBE2A complex activates UBR5 [SIGNOR; PMID 34199813]
- UBA52+UBE2B complex activates UBR5 [SIGNOR; PMID 34199813]
- UBA52+UBE2C complex activates UBR5 [SIGNOR; PMID 34199813]
- UBA52+UBE2D1 complex activates UBR5 [SIGNOR; PMID 34199813]
- UBA52+UBE2D2 complex activates UBR5 [SIGNOR; PMID 34199813]
- UBA52+UBE2D3 complex activates UBR5 [SIGNOR; PMID 34199813]
- UBA52+UBE2D4 complex activates UBR5 [SIGNOR; PMID 34199813]
- UBA52+UBE2E1 complex activates UBR5 [SIGNOR; PMID 34199813]
- UBA52+UBE2E2 complex activates UBR5 [SIGNOR; PMID 34199813]
- UBA52+UBE2E3 complex activates UBR5 [SIGNOR; PMID 34199813]
- UBA52+UBE2G1 complex activates UBR5 [SIGNOR; PMID 34199813]
- UBA52+UBE2G2 complex activates UBR5 [SIGNOR; PMID 34199813]
- UBA52+UBE2H complex activates UBR5 [SIGNOR; PMID 34199813]
- UBA52+UBE2I complex activates UBR5 [SIGNOR; PMID 34199813]
- UBA52+UBE2J1 complex activates UBR5 [SIGNOR; PMID 34199813]
- UBA52+UBE2J2 complex activates UBR5 [SIGNOR; PMID 34199813]
- UBA52+UBE2K complex activates UBR5 [SIGNOR; PMID 34199813]
- UBA52+UBE2L3 complex activates UBR5 [SIGNOR; PMID 34199813]
- UBA52+UBE2L5 complex activates UBR5 [SIGNOR; PMID 34199813]
- UBA52+UBE2L6 complex activates UBR5 [SIGNOR; PMID 34199813]
- UBA52+UBE2M complex activates UBR5 [SIGNOR; PMID 34199813]
- UBA52+UBE2N complex activates UBR5 [SIGNOR; PMID 34199813]
- UBA52+UBE2NL complex activates UBR5 [SIGNOR; PMID 34199813]
- UBA52+UBE2Q1 complex activates UBR5 [SIGNOR; PMID 34199813]
- UBA52+UBE2Q2 complex activates UBR5 [SIGNOR; PMID 34199813]
- UBA52+UBE2R2 complex activates UBR5 [SIGNOR; PMID 34199813]
- UBA52+UBE2S complex activates UBR5 [SIGNOR; PMID 34199813]
- UBA52+UBE2T complex activates UBR5 [SIGNOR; PMID 34199813]
- UBA52+UBE2U complex activates UBR5 [SIGNOR; PMID 34199813]
- UBA52+UBE2V1 complex activates UBR5 [SIGNOR; PMID 34199813]
- UBA52+UBE2V2 complex activates UBR5 [SIGNOR; PMID 34199813]
- UBA52+UBE2W complex activates UBR5 [SIGNOR; PMID 34199813]
- UBA52+UBE2Z complex activates UBR5 [SIGNOR; PMID 34199813]
- UBB+UBE2A complex activates UBR5 [SIGNOR; PMID 34199813]
- UBB+UBE2B complex activates UBR5 [SIGNOR; PMID 34199813]
- UBB+UBE2C complex activates UBR5 [SIGNOR; PMID 34199813]
- UBB+UBE2D1 complex activates UBR5 [SIGNOR; PMID 34199813]
- UBB+UBE2D2 complex activates UBR5 [SIGNOR; PMID 34199813]
- UBB+UBE2D3 complex activates UBR5 [SIGNOR; PMID 34199813]
- UBB+UBE2D4 complex activates UBR5 [SIGNOR; PMID 34199813]
- UBB+UBE2E1 complex activates UBR5 [SIGNOR; PMID 34199813]
- UBB+UBE2E2 complex activates UBR5 [SIGNOR; PMID 34199813]
- UBB+UBE2E3 complex activates UBR5 [SIGNOR; PMID 34199813]
- UBB+UBE2G1 complex activates UBR5 [SIGNOR; PMID 34199813]
- UBB+UBE2G2 complex activates UBR5 [SIGNOR; PMID 34199813]
- UBB+UBE2H complex activates UBR5 [SIGNOR; PMID 34199813]
- UBB+UBE2I complex activates UBR5 [SIGNOR; PMID 34199813]
- UBB+UBE2J1 complex activates UBR5 [SIGNOR; PMID 34199813]
- UBB+UBE2J2 complex activates UBR5 [SIGNOR; PMID 34199813]
- UBB+UBE2K complex activates UBR5 [SIGNOR; PMID 34199813]
- UBB+UBE2L3 complex activates UBR5 [SIGNOR; PMID 34199813]
- UBB+UBE2L5 complex activates UBR5 [SIGNOR; PMID 34199813]
- UBB+UBE2L6 complex activates UBR5 [SIGNOR; PMID 34199813]
- UBB+UBE2M complex activates UBR5 [SIGNOR; PMID 34199813]
- UBB+UBE2N complex activates UBR5 [SIGNOR; PMID 34199813]
- UBB+UBE2NL complex activates UBR5 [SIGNOR; PMID 34199813]
- UBB+UBE2Q1 complex activates UBR5 [SIGNOR; PMID 34199813]
- UBB+UBE2Q2 complex activates UBR5 [SIGNOR; PMID 34199813]
- UBB+UBE2R2 complex activates UBR5 [SIGNOR; PMID 34199813]
- UBB+UBE2S complex activates UBR5 [SIGNOR; PMID 34199813]
- UBB+UBE2T complex activates UBR5 [SIGNOR; PMID 34199813]
- UBB+UBE2U complex activates UBR5 [SIGNOR; PMID 34199813]
- UBB+UBE2V1 complex activates UBR5 [SIGNOR; PMID 34199813]
- UBB+UBE2V2 complex activates UBR5 [SIGNOR; PMID 34199813]
- UBB+UBE2W complex activates UBR5 [SIGNOR; PMID 34199813]
- UBB+UBE2Z complex activates UBR5 [SIGNOR; PMID 34199813]
- UBC+UBE2A complex activates UBR5 [SIGNOR; PMID 34199813]
- UBC+UBE2B complex activates UBR5 [SIGNOR; PMID 34199813]
- UBC+UBE2C complex activates UBR5 [SIGNOR; PMID 34199813]
- UBC+UBE2D1 complex activates UBR5 [SIGNOR; PMID 34199813]
- UBC+UBE2D2 complex activates UBR5 [SIGNOR; PMID 34199813]
- UBC+UBE2D3 complex activates UBR5 [SIGNOR; PMID 34199813]
- UBC+UBE2D4 complex activates UBR5 [SIGNOR; PMID 34199813]
- UBC+UBE2E1 complex activates UBR5 [SIGNOR; PMID 34199813]
- UBC+UBE2E2 complex activates UBR5 [SIGNOR; PMID 34199813]
- UBC+UBE2E3 complex activates UBR5 [SIGNOR; PMID 34199813]
- UBC+UBE2G1 complex activates UBR5 [SIGNOR; PMID 34199813]
- UBC+UBE2G2 complex activates UBR5 [SIGNOR; PMID 34199813]
- UBC+UBE2H complex activates UBR5 [SIGNOR; PMID 34199813]
- UBC+UBE2I complex activates UBR5 [SIGNOR; PMID 34199813]
- UBC+UBE2J1 complex activates UBR5 [SIGNOR; PMID 34199813]
- UBC+UBE2J2 complex activates UBR5 [SIGNOR; PMID 34199813]
- UBC+UBE2K complex activates UBR5 [SIGNOR; PMID 34199813]
- UBC+UBE2L3 complex activates UBR5 [SIGNOR; PMID 34199813]
- UBC+UBE2L5 complex activates UBR5 [SIGNOR; PMID 34199813]
- UBC+UBE2L6 complex activates UBR5 [SIGNOR; PMID 34199813]
- UBC+UBE2M complex activates UBR5 [SIGNOR; PMID 34199813]
- UBC+UBE2N complex activates UBR5 [SIGNOR; PMID 34199813]
- UBC+UBE2NL complex activates UBR5 [SIGNOR; PMID 34199813]
- UBC+UBE2Q1 complex activates UBR5 [SIGNOR; PMID 34199813]
- UBC+UBE2Q2 complex activates UBR5 [SIGNOR; PMID 34199813]
- UBC+UBE2R2 complex activates UBR5 [SIGNOR; PMID 34199813]
- UBC+UBE2S complex activates UBR5 [SIGNOR; PMID 34199813]
- UBC+UBE2T complex activates UBR5 [SIGNOR; PMID 34199813]
- UBC+UBE2U complex activates UBR5 [SIGNOR; PMID 34199813]
- UBC+UBE2V1 complex activates UBR5 [SIGNOR; PMID 34199813]
- UBC+UBE2V2 complex activates UBR5 [SIGNOR; PMID 34199813]
- UBC+UBE2W complex activates UBR5 [SIGNOR; PMID 34199813]
- UBC+UBE2Z complex activates UBR5 [SIGNOR; PMID 34199813]
- AR (Androgen receptor) regulates transcription of UBR5 [HTRIdb; PMID 20610535]
- FOXP3 (Forkhead box protein P3) regulates transcription of UBR5 [HTRIdb; PMID 20554955]
- YY1 (Transcriptional repressor protein YY1) induces transcription of UBR5 [ORegAnno, DoRothEA confidence D; PMID 22951020]
- Phosphorylation at Ser174 by ATM [PhosphoSite]
- Phosphorylation at Ser191 by ATM [PhosphoSite]
- Phosphorylation at Thr637 by RPS6KA1 [PhosphoSite]
- Phosphorylation at Ser1227 by RPS6KA1 [PhosphoSite]
- Phosphorylation at Ser1532 by ATM [PhosphoSite]
- Phosphorylation at Ser1679 by ATM [PhosphoSite]
- Phosphorylation at Ser2483 by RPS6KA1 [PhosphoSite]
- Phosphorylation at Ser2586 by ATM [PhosphoSite]
- Binding partners, no direction known: CIB1 [HPRD, Lit-BM-17; PMID 12011095]; KPNA1 [HPRD, Lit-BM-17; PMID 12011095]; SMAD2 [HPRD, SPIKE; PMID 15231748]; UBC [HINT, Lit-BM-17; PMID 12938929, 17897937, 28190767]

Intercellular roles and location: intracellular
SignaLink pathways: Receptor tyrosine kinase